IRAK3 (Homo sapiens): relations recorded in Comparative Toxicogenomics Database

IRAK3 is affected by (-)-epigallocatechin 3-gallate [PMID 22079256]; 17beta-estradiol [PMID 22217510]; CH-223191 [PMID 28655636]; Zinc deficiency [PMID 16979875]; aristolochic acid A [PMID 33212167]; benzo[a]pyrene [PMID 27901495]; bis(2-ethylhexyl) phthalate [PMID 31163220]; crocidolite asbestos [PMID 29523930]; doxorubicin [PMID 29803840]; formaldehyde [PMID 23649840]; hyaluronic acid [PMID 15728517]; lipopolysaccharide [PMID 18192897, 25613284, 25890327, 31059760]; methyl methanesulfonate [PMID 23649840]; norethisterone acetate [PMID 22217510]; paracetamol [PMID 22230336]; phorbol 13-acetate 12-myristate [PMID 16979875]; potassium chromate [PMID 22079256]; progesterone [PMID 17404688]; silicon dioxide [PMID 34973136]; sodium arsenite [PMID 22714537]; trichostatin A [PMID 24935251]; valproic acid [PMID 24935251].